Kinetic measurements of one enzymatic reaction
Homo sapiens: microsomal epoxide hydrolase (EC 3.3.2.9).
  forward direction; rate law Michaelis-Menten; pH 7.4, 38 °C; Vmax 1.611e-07 mol s^-1 g^-1, concentration((1-Chloroethenyl)oxirane) 3.7e-07 to 0.00025 M, Km((1-Chloroethenyl)oxirane) 7.22e-05 M, Vmax/Km((1-Chloroethenyl)oxirane) 0.002222 l g^-1 s^-1, concentration(unknown compound) 0.5 mg/ml
Homo sapiens: microsomal epoxide hydrolase (EC 3.3.2.9), EPHX1 (P07099). Source: Kinetic modeling of beta-chloroprene metabolism: I. In vitro rates in liver and lung tissue fractions from mice, rats, hamsters, and humans (PMID 14976339).
  forward direction; tissue liver; rate law Michaelis-Menten; pH 7.4, 38 °C; concentration((1-Chloroethenyl)oxirane) 3.7e-07 to 0.00033 M, Vmax/Km((1-Chloroethenyl)oxirane) 0.01019 l g^-1 s^-1, concentration(unknown compound) 0.5 mg/ml, Vmax 1.017e-06 mol s^-1 g^-1, Km((1-Chloroethenyl)oxirane) 9.97e-05 M
Mesocricetus auratus: microsomal epoxide hydrolase (EC 3.3.2.9).
  forward direction; rate law Michaelis-Menten; pH 7.4, 38 °C; Vmax 6.917e-07 mol s^-1 g^-1, concentration((1-Chloroethenyl)oxirane) 3.7e-07 to 0.00033 M, Vmax/Km((1-Chloroethenyl)oxirane) 0.009361 l g^-1 s^-1, concentration(unknown compound) 0.5 mg/ml, Km((1-Chloroethenyl)oxirane) 7.38e-05 M
Mesocricetus auratus: microsomal epoxide hydrolase (EC 3.3.2.9). Source: Kinetic modeling of beta-chloroprene metabolism: I. In vitro rates in liver and lung tissue fractions from mice, rats, hamsters, and humans (PMID 14976339).
  forward direction; tissue lung; rate law Michaelis-Menten; pH 7.4, 38 °C; Km((1-Chloroethenyl)oxirane) 0.0001876 M, concentration(unknown compound) 0.5 mg/ml, concentration((1-Chloroethenyl)oxirane) 3.7e-07 to 0.00025 M, Vmax 3.722e-07 mol s^-1 g^-1, Vmax/Km((1-Chloroethenyl)oxirane) 0.001972 l g^-1 s^-1
Mus musculus: microsomal epoxide hydrolase (EC 3.3.2.9).
  forward direction; rate law Michaelis-Menten; pH 7.4, 38 °C; concentration((1-Chloroethenyl)oxirane) 3.7e-07 to 0.00025 M, Vmax 3.056e-08 mol s^-1 g^-1, Vmax/Km((1-Chloroethenyl)oxirane) 0.0005833 l g^-1 s^-1, Km((1-Chloroethenyl)oxirane) 5.15e-05 M, concentration(unknown compound) 0.5 mg/ml
Mus musculus: microsomal epoxide hydrolase (EC 3.3.2.9), Ephx1 (Q9D379). Source: Kinetic modeling of beta-chloroprene metabolism: I. In vitro rates in liver and lung tissue fractions from mice, rats, hamsters, and humans (PMID 14976339).
  forward direction; tissue liver; rate law Michaelis-Menten; pH 7.4, 38 °C; concentration(unknown compound) 0.5 mg/ml, Vmax 3.889e-08 mol s^-1 g^-1, Vmax/Km((1-Chloroethenyl)oxirane) 0.001861 l g^-1 s^-1, concentration((1-Chloroethenyl)oxirane) 3.7e-07 to 0.00033 M, Km((1-Chloroethenyl)oxirane) 2.09e-05 M
Rattus norvegicus: microsomal epoxide hydrolase (EC 3.3.2.9).
  forward direction; rate law Michaelis-Menten; pH 7.4, 38 °C; Km((1-Chloroethenyl)oxirane) 5.3e-05 M, Vmax 1.778e-07 mol s^-1 g^-1, concentration((1-Chloroethenyl)oxirane) 3.7e-07 to 0.00033 M, concentration(unknown compound) 0.5 mg/ml, Vmax/Km((1-Chloroethenyl)oxirane) 0.003361 l g^-1 s^-1
Rattus norvegicus: microsomal epoxide hydrolase (EC 3.3.2.9), Ephx1 (P07687). Source: Kinetic modeling of beta-chloroprene metabolism: I. In vitro rates in liver and lung tissue fractions from mice, rats, hamsters, and humans (PMID 14976339).
  forward direction; tissue liver; rate law Michaelis-Menten; pH 7.4, 38 °C; Vmax/Km((1-Chloroethenyl)oxirane) 0.004028 l g^-1 s^-1, concentration((1-Chloroethenyl)oxirane) 3.7e-07 to 0.00033 M, concentration(unknown compound) 0.5 mg/ml, Vmax 1.667e-07 mol s^-1 g^-1, Km((1-Chloroethenyl)oxirane) 4.15e-05 M
  forward direction; tissue lung; rate law Michaelis-Menten; pH 7.4, 38 °C; Vmax 3.333e-08 mol s^-1 g^-1, Km((1-Chloroethenyl)oxirane) 9.09e-05 M, Vmax/Km((1-Chloroethenyl)oxirane) 0.0003611 l g^-1 s^-1, concentration(unknown compound) 0.5 mg/ml, concentration((1-Chloroethenyl)oxirane) 3.7e-07 to 0.00025 M
  forward direction; tissue lung; rate law Michaelis-Menten; pH 7.4, 38 °C; concentration((1-Chloroethenyl)oxirane) 3.7e-07 to 0.00025 M, concentration(unknown compound) 0.5 mg/ml, Km((1-Chloroethenyl)oxirane) 9.16e-05 M, Vmax/Km((1-Chloroethenyl)oxirane) 0.0004722 l g^-1 s^-1, Vmax 4.444e-08 mol s^-1 g^-1

Reaction: H2O + (1-Chloroethenyl)oxirane <-> 3-Chloro-3-butene-1,2-diol (SABIO-RK)